Organism: Homo sapiens

Receptors in cell-cell communication lists:
- PTPRA (Receptor-type tyrosine-protein phosphatase alpha): listed by ConnectomeDB2025, ICELLNET v2; PMID 36178190
- PTCH1+SMO: listed by OmniPath ligrecextra; stimulation
- PTCH2+SMO: listed by OmniPath ligrecextra; stimulation

Ligand: GAS1
Protein name: Growth arrest-specific protein 1